Pathway: nitric oxide reduction
Organism: Salmonella heidelberg (strain SL476)

Class: Nitrogen metabolism

Member: Anaerobic nitric oxide reductase transcription regulator NorR, gene norR (SeHA_C3025), UniProt B4TF23
  Function: Required for the expression of anaerobic nitric oxide (NO) reductase, acts as a transcriptional activator for at least the norVW operon. Activation also requires sigma-54.
  Evidence for the pathway: by sequence model
Member: Nitric oxide reductase FlRd-NAD(+) reductase, gene norW (SeHA_C3027), UniProt B4TF25, EC 1.18.1.-
  2 reduced [nitric oxide reductase rubredoxin domain] + NAD(+) + H(+) = 2 oxidized [nitric oxide reductase rubredoxin domain] + NADH [RHEA:42960]
  Cofactors: FAD
  Location: Cytoplasm
  Evidence for the pathway: by sequence model
